Automatic matches of the figure's words to Homo sapiens gene names (unchecked): DPAGT1, CDH1, LRP5, CTHRC1
Automatic matches of the figure's words to Mus musculus gene names (unchecked): Dpagt1, Cdh1, Wnt3a, Lrp5, Wnt6, Cthrc1, Wnt5a

Caption: Canonical Wnt signaling activates DPAGT1 expression and protein N-glycosylation, leading to extensive N-glycosylation of E-cadherin. In HNSCC, the positive feedback loop between Wnt signaling and DPAGT1 is amplified and partially inhibited by wnt pathway inhibitor DDK1. Furthermore, extensive N-glycosylation of E-cadherin prevents it from depleting nuclear β/γ-catenins allowing the positive feedback between Wnt and DPAGT1 to operate without controls. CTHRC1 is upregulated by DPAGT1 and canonical Wnt signaling, affecting the noncanonical Wnt pathway.
Paper: Changes in Protein Glycosylation in Head and Neck Squamous Cell Carcinoma. Chengcheng Liao, et al. J Cancer. 2021;12(5):1455-1466. PMC7847636, F3
Pathway figure: Canonical Wnt signaling activates DPAGT1 expression and protein N-glycosylation, leading to extensive N-glycosylation of E-cadherin
